One subsystem of iRhto1108C (BioModels MODEL2408140001), a genome-scale metabolic model of an unnamed organism: 10 reactions and 7 genes.
The model assigns no subsystems; reactions are grouped by the KEGG pathway of their KEGG reaction, so a group may be only a fragment of its pathway.

- CO2 + H2O ⇌ H+ + bicarbonate in the mitochondrion. bicarbonate formation (EC 4.2.1.1), no gene assigned. KEGG R10092.
- CO2 + H2O ⇌ H+ + bicarbonate in the nucleus. bicarbonate formation (EC 4.2.1.1), no gene assigned. KEGG R10092.
- CO2 + H2O ⇌ H+ + bicarbonate in the cytoplasm. bicarbonate formation (EC 4.2.1.1), encoded by NCE103. KEGG R10092.
- CO2 + H2O → H+ + bicarbonate in the extracellular. bicarbonate formation (EC 4.2.1.1), no gene assigned. KEGG R10092. Closed in the default model.
- ethylnitronate + FMNH2 + oxygen → acetaldehyde + FMN + H2O + H+ + Nitrite in the cytoplasm. ethylnitronate oxidase (FMN) (EC 1.13.12.16), encoded by rt3897. KEGG R00025.
- formamide + H2O → formate + ammonium in the cytoplasm. Formamide amidohydrolase (EC 3.5.1.49), encoded by rt7438. KEGG R00524.
- L-glutamate + H2O + NAD → 2-oxoglutarate + H+ + NADH + ammonium in the cytoplasm. glutamate dehydrogenase (NAD) (EC 1.4.1.2), encoded by GDH2. KEGG R00243.
- 2-oxoglutarate + H+ + NADPH + ammonium → L-glutamate + H2O + NADP(+) in the cytoplasm. glutamate dehydrogenase (NADP) (EC 1.4.1.4), encoded by GDH3. KEGG R00248.
- ATP + L-glutamate + ammonium → ADP + L-glutamine + H+ + phosphate in the cytoplasm. glutamine synthetase (EC 6.3.1.2), encoded by GLN1. KEGG R00253.
- 2-oxoglutarate + L-glutamine + H+ + NADH → 2 L-glutamate + NAD in the cytoplasm. glutamate synthase (NADH2) (EC 1.4.1.14), encoded by GLT1. KEGG R00093.

Subsystem: Nitrogen metabolism